Relations of Homo sapiens BCAR4 in Comparative Toxicogenomics Database, through Pathway Commons

BCAR4 is affected by aristolochic acid A [PMID 33212167]; beta-naphthoflavone [PMID 32858204].